iND750: Threonine and Lysine Metabolism
Organism: Saccharomyces cerevisiae S288C
18 reactions and 15 genes.

- H2O + O-Phospho-4-hydroxy-L-threonine => 4-Hydroxy-L-threonine + Phosphate in the cytosol. 4-Hydroxy-L-threonine synthase (EC 4.2.3.1), encoded by THR4.
- 2 Oxoadipate + L-Glutamate <=> L 2 Aminoadipate + 2-Oxoglutarate in the cytosol. 2 aminoadipate transaminase (EC 2.6.1.39), no gene assigned.
- L 2 Aminoadipate + ATP + H+ + NADPH => L 2 Aminoadipate 6 semialdehyde + AMP + NADP+ + Diphosphate in the cytosol. L aminoadipate semialdehyde dehydrogenase  NADPH (EC 1.2.1.95), encoded by LYS2 and LYS5.
- L 2 Aminoadipate 6 semialdehyde + L-Glutamate + H+ + NADPH <=> H2O + NADP+ + L Saccharopine in the cytosol. Saccharopine dehydrogenase  NADP  L glutamate forming (EC 1.5.1.9, 1.5.1.10), encoded by LYS9.
- H2O + NAD+ + L Saccharopine <=> 2-Oxoglutarate + H+ + L-Lysine + NADH in the cytosol. Saccharopine dehydrogenase  NAD  L lysine forming (EC 1.5.1.7), encoded by LYS1.
- ATP + L-Lysine + TRNA(Lys) => AMP + L-Lysine-tRNA (Lys) + Diphosphate in the cytosol. Lysyl-tRNA synthetase (EC 6.1.1.6), encoded by KRS1.
- L 2 Aminoadipate + ATP + H+ + NADH => L 2 Aminoadipate 6 semialdehyde + AMP + NAD+ + Diphosphate in the cytosol. L aminoadipate semialdehyde dehydrogenase  NADH (EC 1.2.1.31), encoded by LYS2 and LYS5.
- ATP + L-Lysine + TRNA(Lys) => AMP + L-Lysine-tRNA (Lys) + Diphosphate in the mitochondria. Lysyl tRNA synthetase  mitochondrial (EC 6.1.1.6), encoded by MSK1.
- 2 Hydroxybutane 1 2 4 tricarboxylate <=> But 1 ene 1 2 4 tricarboxylate + H2O in the mitochondria. 2 methylcitrate dehydratase  mitochondrial, no gene assigned.
- But 1 ene 1 2 4 tricarboxylate + H2O <=> Homoisocitrate in the mitochondria. Homoacontinate hydratase  mitochondrial (EC 4.2.1.114, 4.2.1.36), encoded by LYS4.
- Homoisocitrate + NAD+ <=> H+ + NADH + Oxaloglutarate in the mitochondria. Homoisocitrate dehydrogenase (EC 1.1.1.87, 1.1.1.286, 1.1.1.155), encoded by LYS12.
- H+ + Oxaloglutarate <=> 2 Oxoadipate + CO2 in the mitochondria. Non enzymatic reaction (EC 1.1.1.87, 1.1.1.286), no gene assigned.
- Acetaldehyde + Glycine => L-Threonine in the cytosol. Threonine aldolase (EC 4.1.2.5, 4.1.2.48), encoded by GLY1.
- L-Threonine => 2-Oxobutanoate + Ammonium in the cytosol. L-threonine deaminase (EC 4.3.1.19), encoded by CHA1 or SRY1.
- ATP + L-Threonine + TRNA(Thr) => AMP + Diphosphate + L-Threonyl-tRNA(Thr) in the cytosol. Threonyl-tRNA synthetase (EC 6.1.1.3), encoded by THS1.
- L-Threonine => 2-Oxobutanoate + Ammonium in the mitochondria. L threonine deaminase  mitochondrial (EC 4.3.1.19), encoded by ILV1.
- H2O + O-Phospho-L-homoserine => Phosphate + L-Threonine in the cytosol. Threonine synthase (EC 4.2.3.1), encoded by THR4.
- ATP + L-Threonine + TRNA(Thr) => AMP + Diphosphate + L-Threonyl-tRNA(Thr) in the mitochondria. Threonyl tRNA synthetase  mitochondrial (EC 6.1.1.3), encoded by MST1.